MNXR159224: Lysophospholipase(lysophosphatidyl ethanolamine,C16:0)

Reaction: hexadecanoate (MNXM108) + glycerophosphatidylethanolamine (MNXM1364224) = Lysophosphatidyl ethanolamine(plasmodium,C16:0) (MNXM1093306) + H2O (WATER)
Not balanced or not checked.

The same reaction in each source database:
- BiGG LPASE_2_16_0 (Lysophospholipase(lysophosphatidyl ethanolamine,C16:0)): Sn-Glycero-3-phosphoethanolamine + H+ + Hexadecanoate (n-C16:0) = H2O H2O + Lysophosphatidyl ethanolamine(plasmodium,C16:0)
